CoV-mediated complement activation and potential site of therapeutic inhibition
A Review: Does Complement or the Contact System Have a Role in Protection or Pathogenesis of COVID-19?. Natella Maglakelidze, et al. Pulm Ther. 2020 Dec;6(2):169-176. PMC7218701, Fig. 1

Effects of CoV-mediated complement activation and potential site of therapeutic inhibition. SARS-CoV and MERS-CoV have been shown to activate the complement pathway. Complement activation can occur through three distinct pathways (classical, MBL, and alternative) that converge at the C3 component. C3 can be converted into C3a and C3b. C3b mediates pathogen opsonization and activates the conversion of C5 into C5a and C5b. C5b mediates the formation of the membrane attack complex, which leads to cell lysis. C3a and C5a are known pro-inflammatory molecules that promote immune cell recruitment to the site of infection. Complement response to CoV is largely unclear, as it may be protective or pathogenic. Recent evidence suggests that eculizumab, a monoclonal antibody against C5, can be utilized to inhibit complement in response to CoV in order to reduce potential tissue damage and prevent disease exacerbation

Automatic matches of the figure's words to Homo sapiens gene names (unchecked): MBL2, C3, C5
